Long-Chain-3-Hydroxyacyl-CoA Dehydrogenase Deficiency (LCHAD) (SMP0000544, PW000520)

Organism: Homo sapiens
Category: Metabolite Pathway / Disease

Description:
Long-chain 3-hydroxyacyl-CoA dehydrogenase deficiency, which is also known LCHADD, is a rare inherited inborn error of metabolism (IEM) of long-chain fatty acid metabolism. The estimated birth prevalence of LCHADD is 1 in 62 000 in Northern European individuals. The worldwide birth prevalence is estimated at 1 in 250 000. MCADD is an autosomal recessive disorder associated with a mutation in the enzyme known as hydroxyacyl-CoA dehydrogenase (HADHA). HADHA catalyzes the last three steps of mitochondrial beta-oxidation of long chain fatty acids. HADHA converts medium- and long-chain 2-enoyl-CoA compounds into the corresponding 3-ketoacyl-CoA compounds when NAD is present, and acetyl-CoA when NAD and CoASH are present. Deficiencies in this enzyme prevent the body from converting certain fats to energy, particularly during periods without food (fasting). Signs and symptoms of LCHAD deficiency typically manifest during infancy or early childhood and can include feeding difficulties, hypoglycemia, hypotonia, lethargy, liver problems, and retinal abnormalities. During late childhood, people may experience muscle pain and peripheral neuropathy. LCHAD-deficiency individuals are also at risk for breathing difficulties, serious heart problems, coma, and sudden death. Fasting or illnesses (e.g. viral infections) can trigger related problems. LCHADD is associated with some pregnancy-specific disorders, including preeclampsia, HELLP syndrome (hemolysis, elevated liver enzymes, low platelets), hyperemesis gravidarum, acute fatty liver of pregnancy, and maternal floor infarction of the placenta.

Reactions:
1. NAD + 3-Hydroxydodecanoyl-CoA <=> 3-Oxododecanoyl-CoA + Hydrogen Ion + NADH; catalysed by Trifunctional enzyme, mitochondrial (HADHA, HADHB); in Mitochondrion
2. NAD + 3-Hydroxydecanoyl-CoA <=> Hydrogen Ion + 3-Oxodecanoyl-CoA + NADH; catalysed by Trifunctional enzyme, mitochondrial (HADHA, HADHB), 3-hydroxyacyl-CoA dehydrogenase type-2 (HSD17B10); in Mitochondrion
3. 3-Hydroxydecanoyl-CoA <=> Water + (2E)-Decenoyl-CoA; catalysed by Enoyl-CoA hydratase, mitochondrial (ECHS1); EC 4.2.1.17; in Mitochondrion
4. NADPH + (2E)-Decenoyl-CoA => Decanoyl-CoA + NADP; catalysed by Trans-2-enoyl-CoA reductase, mitochondrial (MECR); EC 1.3.1.38; in Mitochondrion
5. Decanoyl-CoA + Acetyl-CoA => 3-Oxododecanoyl-CoA + Coenzyme A; catalysed by Acetyl-CoA acyltransferase (ACAA2); EC 2.3.1.16; in Mitochondrion
6. NAD + 3-Hydroxyoctanoyl-CoA <=> Hydrogen Ion + 3-Oxooctanoyl-CoA + NADH; catalysed by Trifunctional enzyme, mitochondrial (HADHA, HADHB), 3-hydroxyacyl-CoA dehydrogenase type-2 (HSD17B10); in Mitochondrion
7. 3-Hydroxyoctanoyl-CoA <=> Water + (2E)-Octenoyl-CoA; catalysed by Enoyl-CoA hydratase, mitochondrial (ECHS1); EC 4.2.1.17; in Mitochondrion
8. NADPH + (2E)-Octenoyl-CoA => Octanoyl-CoA + NADP; catalysed by Trans-2-enoyl-CoA reductase, mitochondrial (MECR); EC 1.3.1.38; in Mitochondrion
9. Octanoyl-CoA + Acetyl-CoA <=> Coenzyme A + 3-Oxodecanoyl-CoA; catalysed by Acetyl-CoA acyltransferase (ACAA2); EC 2.3.1.16; in Mitochondrion
10. 3-Hydroxyhexadecanoyl-CoA <=> Water + (2E)-Hexadecenoyl-CoA; catalysed by Enoyl-CoA hydratase, mitochondrial (ECHS1); EC 4.2.1.17; in Mitochondrion
11. NADPH + (2E)-Hexadecenoyl-CoA => Palmityl-CoA + NADP; catalysed by Trans-2-enoyl-CoA reductase, mitochondrial (MECR); EC 1.3.1.38; in Mitochondrion
12. Water + Palmityl-CoA => Coenzyme A + Palmitic acid; catalysed by Palmitoyl-protein thioesterase 1 (PPT1); EC 3.1.2.22; in Mitochondrion
13. NAD + 3-Hydroxyhexadecanoyl-CoA <=> 3-Oxohexadecanoyl-CoA + Hydrogen Ion + NADH; catalysed by Trifunctional enzyme, mitochondrial (HADHA, HADHB); in Mitochondrion
14. 3-Hydroxytetradecanoyl-CoA <=> Water + (2E)-Tetradecenoyl-CoA; catalysed by Enoyl-CoA hydratase, mitochondrial (ECHS1); EC 4.2.1.17; in Mitochondrion
15. NADPH + (2E)-Tetradecenoyl-CoA => Tetradecanoyl-CoA + NADP; catalysed by Trans-2-enoyl-CoA reductase, mitochondrial (MECR); EC 1.3.1.38; in Mitochondrion
16. Tetradecanoyl-CoA + Acetyl-CoA <=> 3-Oxohexadecanoyl-CoA + Coenzyme A; catalysed by Acetyl-CoA acyltransferase (ACAA2); EC 2.3.1.16; in Mitochondrion
17. NAD + 3-Hydroxytetradecanoyl-CoA <=> 3-Oxotetradecanoyl-CoA + Hydrogen Ion + NADH; catalysed by Trifunctional enzyme, mitochondrial (HADHA, HADHB); in Mitochondrion
18. 3-Hydroxydodecanoyl-CoA <=> (2E)-Dodecenoyl-CoA + Water; catalysed by Enoyl-CoA hydratase, mitochondrial (ECHS1); EC 4.2.1.17; in Mitochondrion
19. (2E)-Dodecenoyl-CoA + NADPH => Lauroyl-CoA + NADP; catalysed by Trans-2-enoyl-CoA reductase, mitochondrial (MECR); EC 1.3.1.38; in Mitochondrion
20. Lauroyl-CoA + Acetyl-CoA => 3-Oxotetradecanoyl-CoA + Coenzyme A; catalysed by Acetyl-CoA acyltransferase (ACAA2); EC 2.3.1.16; in Mitochondrion
21. 3-Hydroxyhexanoyl-CoA <=> Water + (2E)-Hexenoyl-CoA; catalysed by Enoyl-CoA hydratase, mitochondrial (ECHS1); EC 4.2.1.17; in Mitochondrion
22. NADPH + (2E)-Hexenoyl-CoA => Hexanoyl-CoA + NADP; catalysed by Trans-2-enoyl-CoA reductase, mitochondrial (MECR); EC 1.3.1.38; in Mitochondrion
23. Hexanoyl-CoA + Acetyl-CoA <=> Coenzyme A + 3-Oxooctanoyl-CoA; catalysed by Acetyl-CoA acyltransferase (ACAA2); EC 2.3.1.16; in Mitochondrion
24. Acetyl-CoA + Butyryl-CoA => 3-Oxohexanoyl-CoA + Coenzyme A; catalysed by Acetyl-CoA acyltransferase (ACAA2); EC 2.3.1.16; in Mitochondrion
25. NAD + 3-Hydroxyhexanoyl-CoA <=> 3-Oxohexanoyl-CoA + Hydrogen Ion + NADH; catalysed by 3-hydroxyacyl-CoA dehydrogenase type-2 (HSD17B10), Trifunctional enzyme, mitochondrial (HADHA, HADHB); in Mitochondrion

Proteins:
Trifunctional enzyme subunit alpha, mitochondrial (HADHA, P40939); Enoyl-CoA hydratase, mitochondrial (ECHS1, P30084); 3-ketoacyl-CoA thiolase, mitochondrial (ACAA2, P42765); 3-hydroxyacyl-CoA dehydrogenase type-2 (HSD17B10, Q99714); Palmitoyl-protein thioesterase 1 (PPT1, P50897); Trans-2-enoyl-CoA reductase, mitochondrial (MECR, Q9BV79); Trifunctional enzyme subunit beta, mitochondrial (HADHB, P55084)

Metabolites:
(2E)-Decenoyl-CoA; (2E)-Dodecenoyl-CoA; (2E)-Hexadecenoyl-CoA; (2E)-Hexenoyl-CoA; (2E)-Octenoyl-CoA; (2E)-Tetradecenoyl-CoA; 3-Hydroxydecanoyl-CoA; 3-Hydroxydodecanoyl-CoA; 3-Hydroxyhexadecanoyl-CoA; 3-Hydroxyhexanoyl-CoA; 3-Hydroxyoctanoyl-CoA; 3-Hydroxytetradecanoyl-CoA; 3-Oxodecanoyl-CoA; 3-Oxododecanoyl-CoA; 3-Oxohexadecanoyl-CoA; 3-Oxohexanoyl-CoA; 3-Oxooctanoyl-CoA; 3-Oxotetradecanoyl-CoA; Acetyl-CoA; Butyryl-CoA; Coenzyme A; Decanoyl-CoA; Hexanoyl-CoA; Hydrogen Ion; Lauroyl-CoA; NAD; NADH; NADP; NADPH; Octanoyl-CoA; Palmitic acid; Palmityl-CoA; Tetradecanoyl-CoA; Water

References:
PMID 7813533, PMID 9338779, PMID 9671743, PMID 9553139, PMID 8135828, PMID 7918661, PMID 14702039, PMID 9259266, PMID 9073515, PMID 25125611